Automatic matches of the figure's words to Homo sapiens gene names (unchecked): FAS, MTOR, FOXP3, IL10, IFNG, IL6

Caption: Metabolic rewiring following T cell activation. Metabolic requirements are indicated for the differentiation of quiescent naive T cells into Th1, Th17, TRegs, or T memory immune phenotypes. The primary metabolic pathways for each immune phenotype that are upregulated, downregulated, or unchanged are indicated in red, blue, or black respectively. The primary metabolic markers involved in these pathways within immune cells are indicated in bold black (metabolic enzymes or transcription factors). Soluble immune markers that regulate these T cell phenotypes are indicated in black (cytokines, growth factors). PI3K, phosphoinositide 3-kinase; Akt, protein kinase B; mTOR, mammalian target of rapamycin; HIF-1α, hypoxia-inducible factor 1-alpha; AMPK, AMP-activated protein kinase; SREBP, sterol regulatory element-binding protein; T-bet, T-box expressed in T cells; FAS, fatty-acid synthesis; AA, amino acids; FAO, fatty-acid oxidation; RORγ, RAR-related orphan receptor gamma; FOXP3, forkhead box P3; PPP, pentose phosphate pathway; TCR, T cell receptor; Ag, antigen.
Paper: Metabolic Stress in the Immune Function of T Cells, Macrophages and Dendritic Cells. Charlotte Domblides, et al. Cells. 2018 Jul;7(7):68. PMC6070887, F2
Pathway figure: Metabolic rewiring following T cell activation
